Drug: Penicillin G procaine (USP)
KEGG drug D02461
Also called: Duracillin (TN)

Properties
* Formula: C16H18N2O4S. C13H20N2O2. H2O
* Exact mass: 588.2618
* Mol weight: 588.72

Efficacy
* Antibacterial, Cell wall biosynthesis inhibitor

Diseases
* Scarlet fever
* Erysipelas
* Vincent's gingivitis
* Syphilis
* Yaws
* Bejel
* Pinta
* Diphtheria
* Anthrax
* Rat-bite fever
* Erysipeloid
* Bacterial endocarditis

Targets
* penicillin binding protein

Pathways of the targets
* Peptidoglycan biosynthesis (ko00550)

Class
* Antibacterial
* DG01710  beta-Lactam antibiotic
* DG01713  Penicillin skeleton group
* DG01480  Penicillin
* DG01778  beta-Lactamase sensitive penicillin

Classification
* Anatomical Therapeutic Chemical (ATC) classification > J ANTIINFECTIVES FOR SYSTEMIC USE > J01 ANTIBACTERIALS FOR SYSTEMIC USE > J01C BETA-LACTAM ANTIBACTERIALS, PENICILLINS > J01CE Beta-lactamase sensitive penicillins > J01CE01 Benzylpenicillin
* Anatomical Therapeutic Chemical (ATC) classification > S SENSORY ORGANS > S01 OPHTHALMOLOGICALS > S01A ANTIINFECTIVES > S01AA Antibiotics > S01AA14 Benzylpenicillin
* USP drug classification > Antibacterials > Beta-lactam, Penicillins > Penicillin G
* Drug groups > Antibacterial > DG01710  beta-Lactam antibiotic > DG01713  Penicillin skeleton group > DG01480  Penicillin > DG00534  Benzylpenicillin
* Drug groups > Antibacterial > DG01778  beta-Lactamase sensitive penicillin > DG00534  Benzylpenicillin
* Antimicrobials > Antibacterials > Cell wall biosynthesis inhibitor, beta-lactam > beta-Lactamase sensitive penicillin

Comment
* ATC code: J01CE01 S01AA14
* Chemical structure group: DG00534
* Product (DG00534): D01053<JP/US> D02157<JP/US> D05408<US>
* Product (mixture): D12297<US>

Cross-references
* CAS: 6130-64-9
* PubChem: 7849517
* LigandBox: D02461
* NIKKAJI: J1.590.667G
